Type: peptide

Targets:
- Kv4.2 [Kcnd2] (channel blocker; pIC50 7.1-8.3; mouse; PMID 15096626, 22615428)
- Kv4.3 [Kcnd3] (channel blocker; pIC50 7.1-8.7; rat; PMID 10973847)

Ligand: phrixotoxin 1